Pathway figure: Sphingolipids, oxLDL and ammonia serve as signaling molecules
Paper: Metabolites beyond metabolism: Exploring their atypical roles in protein modification and signaling transduction. Wenjuan Yang, et al. Chin Med J (Engl). 2025 Dec 24;139(3). PMC12875715, F3
Candidate Homo sapiens genes, from OCR of the figure and alias matching: CD8A, CD8B, TLR4, MYD88, SEMA6A, MTOR, RPTOR, PDCD1, RPL17

Caption: Sphingolipids, oxLDL and ammonia serve as signaling molecules. This figure describes the signal transduction functions of lipid and amino acid metabolites. Sphingolipids, synthesized via Sptlc2-mediated pathways, are shown to regulate CD8+ T cell effector function (via mTORC1 modulation), Treg cell differentiation (through sphinganine-Fos-PD-1 signaling), and TLR4-mediated macrophage activation (by promoting MyD88 membrane recruitment). Oxidized low-density lipoprotein (oxLDL) is depicted to induce CD8+ T cell dysfunction in the tumor microenvironment via CD36-mediated uptake, leading to lipid peroxidation and p38 activation. Ammonia, a byproduct of amino acid metabolism, is illustrated to impair T cell function through lysosomal/mitochondrial damage, with memory T cells using the urea cycle and exhausted T cells utilizing the malate shuttle (via GOT1 and 2-ketoglutarate) for detoxification, highlighting metabolite-driven regulation of immune cell fate and function. Some of the elements were created using BioRender. MyD88: Myeloid differentiation primary response 88; mTORC1: Mechanistic target of rapamycin complex 1; PD-1: Programmed cell death protein 1; Treg: Regulatory T cell; TLR4: Toll-like receptor 4
